Organism: Streptococcus pneumoniae serotype 19F (strain G54)

Sub-pathway: CTP from cytidine
Step 1 of 3: Uridine kinase, gene udk (SPG_1102), UniProt B5E4U6, EC 2.7.1.48
  uridine + ATP = UMP + ADP + H(+) [RHEA:16825]
  cytidine + ATP = CMP + ADP + H(+) [RHEA:24674]
  Location: Cytoplasm
  Evidence for the pathway: by sequence model

Pathway: CTP biosynthesis via salvage pathway (pyrimidine metabolism) in Streptococcus pneumoniae serotype 19F (strain G54).
